L-valine biosynthesis in Shigella flexneri serotype 5b (strain 8401)

Class: Amino-acid biosynthesis

Sub-pathway: L-valine from pyruvate
Step 3 of 4: Dihydroxy-acid dehydratase, gene ilvD (SFV_3731), UniProt Q0SYW3, EC 4.2.1.9
  (2R)-2,3-dihydroxy-3-methylbutanoate => 3-methyl-2-oxobutanoate + H2O [RHEA:24809]
  (2R,3R)-2,3-dihydroxy-3-methylpentanoate => (S)-3-methyl-2-oxopentanoate + H2O [RHEA:27694]
  Cofactors: [2Fe-2S] cluster, Mg(2+)
  Evidence for the pathway: by sequence model
